# inositol transport system substrate-binding protein
KEGG ortholog K17208
Symbol: ibpA

Pathways
- ABC transporters (map02010)
